Disease: Pleomorphic salivary gland adenoma
KEGG disease H02922
Category: Neoplasm

Pleomorphic salivary gland adenoma (PSA) is the most common salivary gland neoplasm. Fusions involving PLAG1 locus were first discovered in pleomorphic adenoma  in 1997. PLAG1 gene rearrangement is the most common genetic abnormality in pleomorphic adenoma, resulting in overexpression of PLAG1 protein. PLAG1 is a zinc finger transcription factor and a proto-oncogene located on chromosome 8q12.

Genes
  PLAG1 (PLAG1 zinc finger)

Classification
  Human diseases in ICD-11 classification > 02 Neoplasms > Benign neoplasms, except of lymphoid, haematopoietic, central nervous system or related tissues > Benign non-mesenchymal neoplasms > 2E91  Benign neoplasm of major salivary glands

Cross-references
  ICD-11: 2E91
  OMIM: 181030

References
  Asp J et al. CHCHD7-PLAG1 and TCEA1-PLAG1 gene fusions resulting from cryptic, intrachromosomal 8q rearrangements in pleomorphic salivary gland adenomas. Genes Chromosomes Cancer 45:820-8 (2006) doi:10.1002/gcc.20346
  Katabi N et al. PLAG1 immunohistochemistry is a sensitive marker for pleomorphic adenoma: a comparative study with PLAG1 genetic abnormalities. Histopathology 72:285-293 (2018) doi:10.1111/his.13341
